SynGO synapse annotation of Ntrk2
Organism: Rattus norvegicus
Type: Gene Ontology causal activity model
Rationale: Description in Figure 5 legend. Fig. 5. "Electron micrographs showing trkB immunoreactivity over postsynaptic densities(PSDs). Anti-trkBout antisera were used. In (A) and other pan-els, curved arrows point to immunoreactive postsynaptic densities(PSDs) and open arrows point to unlabeled PSDs and arrowheads point to symmetric synaptic junctions. " - "Peroxidase reaction product accumulated over PSDs of spines (Figs. 5A-D)." 19/01/2021 Dnyanada: Figure 4: Western blot analysis using anti-trkBin reveals the full-length trkB and several minor bands in the PSD (Fig. 4A). The bands were abolished using antibodies preadsorbed with the peptide antigens (Fig.4B), indicating specificity of the immunoreaction.. Experimental description: Materials and Methods Experimental Animals and Subcellular Fractions Sprague-Dawley rats were used.

Annotated activities:
1. activity of Ntrk2 [PMID 10679783]
   occurs in: postsynaptic membrane (part of glutamatergic synapse (part of neocortex)) [PMID 10679783]

Gene products: Ntrk2